Organism: Syntrophobacter fumaroxidans (strain DSM 10017 / MPOB)

Sub-pathway: 5-amino-1-(5-phospho-D-ribosyl)imidazole-4-carboxamide from 5-amino-1-(5-phospho-D-ribosyl)imidazole-4-carboxylate
Step 1 of 2: Phosphoribosylaminoimidazole-succinocarboxamide synthase, gene purC (Sfum_1263), UniProt A0LHQ3, EC 6.3.2.6
  5-amino-1-(5-phospho-D-ribosyl)imidazole-4-carboxylate + L-aspartate + ATP = (2S)-2-[5-amino-1-(5-phospho-beta-D-ribosyl)imidazole-4-carboxamido]succinate + ADP + phosphate + 2 H(+) [RHEA:22628]
  Evidence for the pathway: by sequence model

Pathway: IMP biosynthesis via de novo pathway (purine metabolism) in Syntrophobacter fumaroxidans (strain DSM 10017 / MPOB).
